Organism: Limosilactobacillus fermentum (strain NBRC 3956 / LMG 18251) (Lactobacillus fermentum)

Member: D-alanine--D-alanine ligase, gene ddl (LAF_0451), UniProt B2GAV5, EC 6.3.2.4
  2 D-alanine + ATP = D-alanyl-D-alanine + ADP + phosphate + H(+) [RHEA:11224]
  Cofactors: Mg(2+), Mn(2+)
  Location: Cytoplasm
  Function: Cell wall formation.
  Evidence for the pathway: by sequence model
Member: Phospho-N-acetylmuramoyl-pentapeptide-transferase, gene mraY (LAF_0572), UniProt B2GB76, EC 2.7.8.13
  UDP-N-acetyl-alpha-D-muramoyl-L-alanyl-gamma-D-glutamyl-L-lysyl-D-alanyl-D-alanine + di-trans,octa-cis-undecaprenyl phosphate = Mur2Ac(oyl-L-Ala-gamma-D-Glu-L-Lys-D-Ala-D-Ala)-di-trans,octa-cis-undecaprenyl diphosphate + UMP [RHEA:21920]
  Cofactors: Mg(2+)
  Location: Cell membrane; Multi-pass membrane protein
  Evidence for the pathway: by sequence model
Member: UDP-N-acetylenolpyruvoylglucosamine reductase, gene murB (LAF_0378), UniProt B2GAN2, EC 1.3.1.98
  UDP-N-acetyl-alpha-D-muramate + NADP(+) = UDP-N-acetyl-3-O-(1-carboxyvinyl)-alpha-D-glucosamine + NADPH + H(+) [RHEA:12248]
  Cofactors: FAD
  Location: Cytoplasm
  Evidence for the pathway: by sequence model
Member: UDP-N-acetylmuramate--L-alanine ligase, gene murC (LAF_1320), UniProt B2GDC4, EC 6.3.2.8
  UDP-N-acetyl-alpha-D-muramate + L-alanine + ATP = UDP-N-acetyl-alpha-D-muramoyl-L-alanine + ADP + phosphate + H(+) [RHEA:23372]
  Location: Cytoplasm
  Function: Cell wall formation.
  Evidence for the pathway: by sequence model
Member: UDP-N-acetylmuramoylalanine--D-glutamate ligase, gene murD (LAF_0573), UniProt B2GB77, EC 6.3.2.9
  UDP-N-acetyl-alpha-D-muramoyl-L-alanine + D-glutamate + ATP = UDP-N-acetyl-alpha-D-muramoyl-L-alanyl-D-glutamate + ADP + phosphate + H(+) [RHEA:16429]
  Location: Cytoplasm
  Evidence for the pathway: by sequence model
Member: UDP-N-acetylglucosamine--N-acetylmuramyl-(pentapeptide) pyrophosphoryl-undecaprenol N-acetylglucosamine transferase, gene murG (LAF_0574), UniProt B2GB78, EC 2.4.1.227
  Mur2Ac(oyl-L-Ala-gamma-D-Glu-L-Lys-D-Ala-D-Ala)-di-trans,octa-cis-undecaprenyl diphosphate + UDP-N-acetyl-alpha-D-glucosamine = beta-D-GlcNAc-(1->4)-Mur2Ac(oyl-L-Ala-gamma-D-Glu-L-Lys-D-Ala-D-Ala)-di-trans,octa-cis-undecaprenyl diphosphate + UDP + H(+) [RHEA:23192]
  Location: Cell membrane; Peripheral membrane protein; Cytoplasmic side
  Function: Cell wall formation. Catalyzes the transfer of a GlcNAc subunit on undecaprenyl-pyrophosphoryl-MurNAc-pentapeptide (lipid intermediate I) to form undecaprenyl-pyrophosphoryl-MurNAc-(pentapeptide)GlcNAc (lipid intermediate II).
  Evidence for the pathway: by sequence model
Member: Glutamate racemase, gene murI (LAF_0531), UniProt B2GB35, EC 5.1.1.3
  L-glutamate = D-glutamate [RHEA:12813]
  Function: Provides the (R)-glutamate required for cell wall biosynthesis.
  Evidence for the pathway: by sequence model

Pathway: peptidoglycan biosynthesis (cell wall biogenesis) in Limosilactobacillus fermentum (strain NBRC 3956 / LMG 18251) (Lactobacillus fermentum).
